MNXR185727: reaction in the MetaNetX namespace

Reaction: 3 H(+) + 2 2,4-dibromophenol + 4 Reduced-ferredoxins + O2 = 4 Oxidized-ferredoxins + bromide + 2-bromo-4-(2,4-dibromophenoxy)phenol + 2 H2O
Mass and charge balanced.
Compounds:
- H(+) (MNXM1; mnx:PROTON), H, charge 1, SMILES [H+]
- 2,4-dibromophenol (MNXM34511; chebi:34238), C6H4Br2O, charge 0, SMILES OC1=C(Br)C=C(Br)C=C1
- Reduced-ferredoxins (MNXM681091; seedM:cpd28082), Fe2S2*8, charge 5, SMILES [*][*][Fe+2]1([*][*])S[Fe+3]([*][*])([*][*])S1
- O2 (MNXM735438; chebi:15379), O2, charge 0, SMILES O=O
- Oxidized-ferredoxins (MNXM588581; seedM:cpd27757), Fe2S2*8, charge 6, SMILES [*][*][Fe+3]1([*][*])S[Fe+3]([*][*])([*][*])S1
- bromide (MNXM740736; chebi:15858), Br, charge -1, SMILES [Br-]
- 2-bromo-4-(2,4-dibromophenoxy)phenol (MNXM818696; metacycM:CPD-20584), C12H7Br3O2, charge 0, SMILES OC1=CC=C(OC2=C(Br)C=C(Br)C=C2)C=C1Br
- H2O (WATER; mnx:WATER), H2O, charge 0, SMILES [H]O[H]

The same reaction in each source database:
- ModelSEED rxn44442: O2 + 3 H+ + 2 2,4-Dibromophenol + 4 Reduced-ferredoxins = 2 H2O + HBr + 4 Oxidized-ferredoxins + 2-bromo-4-(2,4-dibromophenoxy)phenol
